Reaction: (9Z)-octadecenoyl-CoA (MNXM1364155) + sn-glycerol 3-phosphate (MNXM66) = Lysophosphatidic acid (homo sapiens, C18:1) (MNXM147502) + CoA (MNXM727276)
Not balanced or not checked.

The same reaction in each source database:
- BiGG: Coenzyme A + Lysophosphatidic acid (homo sapiens, C18:1) = Glycerol 3-phosphate + Octadecenoyl-CoA (n-C18:1CoA)

Names: Glycerol-3-phosphate acyltransferase (C18:1)

Source identifiers: BiGG GPAM_hs_18_3
MetaNetX MNXR100406
